Nitrate reduction (assimilation) in Salmonella newport (strain SL254)

Class: Nitrogen metabolism

Member: Cytochrome c-552, gene nrfA (SNSL254_A4622), UniProt B4T1X2, EC 1.7.2.2
  6 Fe(III)-[cytochrome c] + NH4(+) + 2 H2O = 6 Fe(II)-[cytochrome c] + nitrite + 8 H(+) [RHEA:13089]
  Cofactors: Ca(2+), heme c
  Location: Periplasm
  Evidence for the pathway: by sequence model
